4(2'-aminoethyl)amino-1,8-dimethylimidazo(1,2-a)quinoxaline
Homo sapiens, Comparative Toxicogenomics Database, MeSH C471109

4(2'-aminoethyl)amino-1,8-dimethylimidazo(1,2-a)quinoxaline results in decreased expression of mRNA:
- BRCA1, BRCA2, FANCA, FANCC, FANCD2, FANCE, FANCF, FANCG, FANCL, RAD51, RAD51C (PMID 19934314)
- NLRP2, TRPA1 (PMID 36847817)

4(2'-aminoethyl)amino-1,8-dimethylimidazo(1,2-a)quinoxaline results in decreased secretion of protein:
- APOB (PMID 19342510)

4(2'-aminoethyl)amino-1,8-dimethylimidazo(1,2-a)quinoxaline results in decreased expression of protein:
- BCL2 (PMID 17395010)

4(2'-aminoethyl)amino-1,8-dimethylimidazo(1,2-a)quinoxaline results in increased cleavage of protein:
- PARP1 (PMID 23219847)

Interactions in context:
- acetylleucyl-leucyl-norleucinal inhibits the reaction [4(2'-aminoethyl)amino-1,8-dimethylimidazo(1,2-a)quinoxaline results in decreased secretion of APOB protein] (PMID 19342510)
- 1,2-Dihydroxybenzene-3,5-Disulfonic Acid Disodium Salt inhibits the reaction [4(2'-aminoethyl)amino-1,8-dimethylimidazo(1,2-a)quinoxaline results in decreased expression of BCL2 protein] (PMID 17395010)
- 4(2'-aminoethyl)amino-1,8-dimethylimidazo(1,2-a)quinoxaline inhibits the reaction [TNF results in increased expression of CCL2 protein] (PMID 19020780)
- 4(2'-aminoethyl)amino-1,8-dimethylimidazo(1,2-a)quinoxaline inhibits the reaction [3,4,5,3',4'-pentachlorobiphenyl results in increased secretion of CCL3 protein] (PMID 30768972)
- 4(2'-aminoethyl)amino-1,8-dimethylimidazo(1,2-a)quinoxaline inhibits the reaction [3,4,5,3',4'-pentachlorobiphenyl results in increased secretion of CCL4 protein] (PMID 30768972)
- 4(2'-aminoethyl)amino-1,8-dimethylimidazo(1,2-a)quinoxaline inhibits the reaction [TNF protein results in increased phosphorylation of CHUK protein] (PMID 31518571)
- 4(2'-aminoethyl)amino-1,8-dimethylimidazo(1,2-a)quinoxaline inhibits the reaction [3,4,5,3',4'-pentachlorobiphenyl results in increased secretion of CXCL8 protein] (PMID 30768972)
- 4(2'-aminoethyl)amino-1,8-dimethylimidazo(1,2-a)quinoxaline inhibits the reaction [TNF results in increased expression of ICAM1 protein] (PMID 19020780)
- 4(2'-aminoethyl)amino-1,8-dimethylimidazo(1,2-a)quinoxaline inhibits the reaction [TNF protein results in increased phosphorylation of IKBKB protein] (PMID 31518571)
- 4(2'-aminoethyl)amino-1,8-dimethylimidazo(1,2-a)quinoxaline inhibits the reaction [3,4,5,3',4'-pentachlorobiphenyl results in increased expression of IL1B mRNA] (PMID 30768972)
- 4(2'-aminoethyl)amino-1,8-dimethylimidazo(1,2-a)quinoxaline inhibits the reaction [3,4,5,3',4'-pentachlorobiphenyl results in increased secretion of IL1B protein] (PMID 30768972)
- 4(2'-aminoethyl)amino-1,8-dimethylimidazo(1,2-a)quinoxaline inhibits the reaction [3,4,5,3',4'-pentachlorobiphenyl results in increased secretion of IL1RN protein] (PMID 30768972)
- 4(2'-aminoethyl)amino-1,8-dimethylimidazo(1,2-a)quinoxaline inhibits the reaction [sodium arsenite results in increased expression of NFKBIA protein modified form] (PMID 23219847)
- 4(2'-aminoethyl)amino-1,8-dimethylimidazo(1,2-a)quinoxaline inhibits the reaction [TNF protein results in increased degradation of NFKBIA protein] (PMID 31518571)
- 4(2'-aminoethyl)amino-1,8-dimethylimidazo(1,2-a)quinoxaline inhibits the reaction [TGFB1 protein results in decreased expression of PDGFD mRNA] (PMID 25280005)
- 4(2'-aminoethyl)amino-1,8-dimethylimidazo(1,2-a)quinoxaline inhibits the reaction [sodium arsenite results in increased expression of RELA protein modified form] (PMID 23219847)
- 4(2'-aminoethyl)amino-1,8-dimethylimidazo(1,2-a)quinoxaline inhibits the reaction [Niacinamide results in decreased expression of SOX9 protein] (PMID 24962570)
- 4(2'-aminoethyl)amino-1,8-dimethylimidazo(1,2-a)quinoxaline inhibits the reaction [sodium arsenite results in increased expression of SRRT protein] (PMID 23219847)
- 4(2'-aminoethyl)amino-1,8-dimethylimidazo(1,2-a)quinoxaline inhibits the reaction [3,4,5,3',4'-pentachlorobiphenyl results in increased expression of TNF mRNA] (PMID 30768972)
- 4(2'-aminoethyl)amino-1,8-dimethylimidazo(1,2-a)quinoxaline inhibits the reaction [3,4,5,3',4'-pentachlorobiphenyl results in increased secretion of TNF protein] (PMID 30768972)

Effects on cell and tissue processes:
- 1,2-Dihydroxybenzene-3,5-Disulfonic Acid Disodium Salt inhibits the reaction [4(2'-aminoethyl)amino-1,8-dimethylimidazo(1,2-a)quinoxaline results in increased apoptotic process], in Skin, Cell Line, Tumor (PMID 17395010)
- 4(2'-aminoethyl)amino-1,8-dimethylimidazo(1,2-a)quinoxaline results in increased apoptotic process, in Skin, Cell Line, Tumor (PMID 17395010)
- Acetylcysteine promotes the reaction [4(2'-aminoethyl)amino-1,8-dimethylimidazo(1,2-a)quinoxaline results in increased apoptotic process], in Skin, Cell Line, Tumor (PMID 17395010)
- 4(2'-aminoethyl)amino-1,8-dimethylimidazo(1,2-a)quinoxaline affects positive regulation of apoptotic process, in Embryonic Structures, Neural Stem Cells, Cell Line (PMID 23219847)
- 4(2'-aminoethyl)amino-1,8-dimethylimidazo(1,2-a)quinoxaline promotes the reaction [sodium arsenite affects positive regulation of apoptotic process], in Embryonic Structures, Neural Stem Cells, Cell Line (PMID 23219847)
- 4(2'-aminoethyl)amino-1,8-dimethylimidazo(1,2-a)quinoxaline results in increased positive regulation of apoptotic process, in A549 Cells (PMID 31518571)
- 1,2-Dihydroxybenzene-3,5-Disulfonic Acid Disodium Salt inhibits the reaction [4(2'-aminoethyl)amino-1,8-dimethylimidazo(1,2-a)quinoxaline results in increased response to oxidative stress], in Skin, Cell Line, Tumor (PMID 17395010)
- 4(2'-aminoethyl)amino-1,8-dimethylimidazo(1,2-a)quinoxaline results in increased response to oxidative stress, in Skin, Cell Line, Tumor (PMID 17395010)
- Acetylcysteine inhibits the reaction [4(2'-aminoethyl)amino-1,8-dimethylimidazo(1,2-a)quinoxaline results in increased response to oxidative stress], in Skin, Cell Line, Tumor (PMID 17395010)
